probable major facilitator superfamily (MFS) transporter probable MFS transporter (PA1212)

Organism: Pseudomonas aeruginosa PAO1
Location: Cytoplasmic Membrane
General function: transmembrane transport, transport
Specific function: transporter activity